3-hydroxy-3-methylglutaryl-coenzyme A reductase

Organism: Saccharomyces cerevisiae S288C

Subunits:
3-hydroxy-3-methylglutaryl-coenzyme A reductase 1 (HMG1, UniProt P12683), 2 copies, EC 1.1.1.34. One of 2 isozymes that catalyze the conversion of HMG-CoA to mevalonate. It is the rate-limiting enzyme of the sterol biosynthesis pathway. Involved in ergosterol biosynthesis.
3-hydroxy-3-methylglutaryl-coenzyme A reductase 2 (HMG2, UniProt P12684), EC 1.1.1.34. One of 2 isozymes that catalyze the conversion of HMG-CoA to mevalonate. It is the rate-limiting enzyme of the sterol biosynthesis pathway. Involved in ergosterol biosynthesis.

Reactions catalysed:
3-Hydroxy-3-methylglutaryl-CoA + NADPH => Mevalonic acid + NADP + Coenzyme A